An Experimental Toolbox for Structure‐Based Hit Discovery for P. aeruginosa FabF, a Promising Target for Antibiotics
An Experimental Toolbox for Structure‐Based Hit Discovery for P. aeruginosa FabF, a Promising Target for Antibiotics. Ludvik Olai Espeland, et al. ChemMedChem. 2021 Sep 6;16(17):2715-2726. PMC8518799, F1

Fatty acid synthesis in bacteria. a) Schematic overview of the elongation part of the FAS II pathway. b) Condensation reaction catalysed by FabF. (ACP: acyl carrier protein).
